Mammalian target of rapamycin (mTOR) pathway
Investigating the Role of Everolimus in mTOR Inhibition and Autophagy Promotion as a Potential Host-Directed Therapeutic Target in Mycobacterium tuberculosis Infection. Stephen Cerni, et al. J Clin Med. 2019 Feb;8(2):232. PMC6406581, F3

Mammalian target of rapamycin (mTOR) pathway. mTOR1 is triggered by certain growth factors and is generally anabolic, making it an important enzyme in both cancer and processes related to autophagy. Cellular stressors, such as hypoxia or cellular starvation, lead to the inhibition of mTOR, thus, activating the autophagy pathway. mTOR1 inhibits specific enzyme subunits in the autophagy pathway, including Unc-51-like Kinase 1 complex (ULK1), autophagy related protein 13 (ATG13), and activating molecule in Beclin 1-regulated autophagy protein 1 (AMBRA). mTOR1 activation has several metabolic downstream effects, including increased lipogenesis, increased glycolysis, and increased protein synthesis. mTOR is inhibited by compounds in the rapamycin pathway, including everolimus. PI3K: phosphoinositide 3-kinase, AKT: Protein kinase B, PRAS 40: proline-rich AKT substrate of 40kd, PRR5: proline-rich protein 5, AMPK: adenosine monophosphate (AMP)-activated protein kinase, SREBP1: sterol regulatory element-binding protein 1, PPAR γ: peroxisome proliferatory-activated receptor γ, GLUT1: glucose transporter 1, FIP200: focal adhesion kinase family interacting protein of 200 kd.

Text mining of the figure suggests these Homo sapiens genes: PRR5, DEPTOR, ULK1, ATG13, PPARG
